Organism: Mus musculus
Source: MitoCarta3.0 (Rath et al. 2021, PMID:33174596)

Members (13):
- Coq10a: (inner membrane)
- Coq10b: (inner membrane)
- Coq2: (inner membrane)
- Coq3: (inner membrane)
- Coq4: (inner membrane)
- Coq5: (inner membrane)
- Coq6: (inner membrane)
- Coq7 (demethyl-Q 7): (inner membrane)
- Coq8a: (inner membrane)
- Coq8b: (inner membrane)
- Coq9: (inner membrane)
- Pdss1 (prenyl (solanesyl) diphosphate synthase, subunit 1): (inner membrane)
- Pdss2 (prenyl (solanesyl) diphosphate synthase, subunit 2): (inner membrane)

Mitochondrial pathway: Coenzyme Q metabolism
Parent terms: is a Metals and cofactors
